Influenza A Virus Replication Cycle (SBML model, repository soli/trap-spaces-as-siphons) (part 2 of 4)

Publication: PMID 23081726

The replication and life cycle of the influenza virus is governed by an intricate network of intracellular regulatory events during infection, including interactions with an even more complex system of biochemical interactions of the host cell. Computational modeling and systems biology have been successfully employed to further the understanding of various biological systems, however, computational studies of the complexity of intracellular interactions during influenza infection is lacking. In this work, we present the first large-scale dynamical model of the infection and replication cycle of influenza, as well as some of its interactions with the host's signaling machinery. Specifically, we focus on and visualize the dynamics of the internalization and endocytosis of the virus, replication and translation of its genomic components, as well as the assembly of progeny virions. Simulations and analyses of the models dynamics qualitatively reproduced numerous biological phenomena discovered in the laboratory. Finally, comparisons of the dynamics of existing and proposed drugs, our results suggest that a drug targeting PB1:PA would be more efficient than existing Amantadin/Rimantaine or Zanamivir/Oseltamivir.

- IVA_SialicAcid: symbol S_53; in cytosol; initial 0; levels 0-1. Once cleaved, influenza binds to cell surface receptors sialic acid with alpha-(2,3) or alpha-(2,6) linkages, avian and human respectively [1]. IVA_SialicAcid represents the virus bound to the host cell receptor.
- mRNA_NS2_cyto: symbol S_54; in cytosol; initial 0; levels 0-1. HA mRNA localized in cytoplasm. Export of viral mRNA is thought to be mediated by hnRNP proteins that function as nuclear export signals NES. hnRNP NESs can be overridden by nuclear retention signals NRSs. Nuclear export of cellular mRNA but not viral mRNA is selectively inhibited thought the NS1 protein; not much is known about the mechanism of nuclear export of viral mRNA and hence not emphasized in the model [1].
- pro_vRNP_PB1_M1_cyto: symbol S_55; in cytosol; initial 0; levels 0-1. Progeny vRNP are exported into the cytoplasm after being formed in the nucleus [1], [4]. This is mediated by NS2 and an NS2 cellular factor regulated by ERK [2].[3].
- cRNA_NP: symbol S_56; in cytosol; initial 0; levels 0-1. Once within the nucleus, the RNA dependent polymerase (temp_vRNP) begins both transcription and replication trough mRNA and cRNA formation, respectively. cRNA is quickly degraded by host proteases unless stabilized by the polymerase subunit and NP [1].
- RTK: symbol S_57; in cytosol; initial 0; levels 0-1. Receptor tyrosine kinases (RTKs) are cell surface receptors involved in diverse signal transduction mechanisms. These receptors are coupled to signal transduction networks that regulate many biological responses. Reviewed in [1].
- pro_vRNP_HA_M1_nuc: symbol S_58; in cytosol; initial 0; levels 0-1. Progeny vRNP is formed in the nucleus. The progeny vRNP consists of NP, PB1, PB2, PA, and vRNA. The vRNP then leaves the nucleus [1].
- pro_vRNP_NA_M1_cyto: symbol S_59; in cytosol; initial 0; levels 0-1. Progeny vRNP are exported into the cytoplasm after being formed in the nucleus [1], [4]. This is mediated by NS2 and an NS2 cellular factor regulated by ERK [2].[3].
- mRNA_M2_cyto: symbol S_60; in cytosol; initial 0; levels 0-1. HA mRNA localized in cytoplasm. Export of viral mRNA is thought to be mediated by hnRNP proteins that function as nuclear export signals NES. hnRNP NESs can be overridden by nuclear retention signals NRSs. Nuclear export of cellular mRNA but not viral mRNA is selectively inhibited thought the NS1 protein; not much is known about the mechanism of nuclear export of viral mRNA and hence not emphasized in the model [1].
- vRNA_PB2: symbol S_61; in cytosol; initial 0; levels 0-1. Influenza is a negative sense RNA virus and thus requires an intermediate positive sense complementary RNA strand (cRNA) before replicating its genome [1],
- cRNA_PB1: symbol S_62; in cytosol; initial 0; levels 0-1. Once within the nucleus, the RNA dependent polymerase (temp_vRNP) begins both transcription and replication trough mRNA and cRNA formation, respectively. cRNA is quickly degraded by host proteases unless stabilized by the polymerase subunit and NP [1].
- cRNP_NP: symbol S_63; in cytosol; initial 0; levels 0-1. cRNP is the ribonucleoprotein encapsulating the complementary viral RNA. The ribonucleoprotein consists of the heterotrimeric polymerase subunit consisting of PB1, PB2, and PA. Stabilization of replication is stabilized by an intermediate cRNP [1]. The negative sense vRNA is copied to positive sense c
- NA_LipidRafts: symbol S_64; in cytosol; initial 0; levels 0-1. HA associates with lipid rafts in the absence of other viral proteins whereas NA associated within the cluster of HA-Lipid Rafts; M2 does not concentrate within lipid raft domains (Leser & Lamb,
- temp_vRNP_NP_nuc: symbol S_65; in cytosol; initial 0; levels 0-1. Template vRNP is responsible for transcription/replication. Incoming (as well as newly synthesized) vRNPs can serve as the template vRNP. Transcription and replication of RNA take place in the nucleus [4] at fixed sites [3]. Both transcription and replication is driven by the heterotrimeric RNA-dependent RNA polymerase complex of proteins PA, PB1, and PB2 [5]. Absence of any subunit were completely negative for mRNA or cRNA accumulation indicating a requirement of all three subunits for
- mRNA_NP_cyto: symbol S_66; in cytosol; initial 0; levels 0-1. HA mRNA localized in cytoplasm. Export of viral mRNA is thought to be mediated by hnRNP proteins that function as nuclear export signals NES. hnRNP NESs can be overridden by nuclear retention signals NRSs. Nuclear export of cellular mRNA but not viral mRNA is selectively inhibited thought the NS1 protein; not much is known about the mechanism of nuclear export of viral mRNA and hence not emphasized in the model [1].
- cRNA_M: symbol S_67; in cytosol; initial 0; levels 0-1. Once within the nucleus, the RNA dependent polymerase (temp_vRNP) begins both transcription and replication trough mRNA and cRNA formation, respectively. cRNA is quickly degraded by host proteases unless stabilized by the polymerase subunit and NP [1].
- PI3K: symbol S_68; in cytosol; initial 0; levels 0-1. phosphoinositide-3-kinase catalytic, alpha polypeptide (PIK3CA) UniProt Accession ID: P42336 catalytic, beta polypeptide (PIK3CB) UniProt Accessio
- mRNA_NS2_nuc: symbol S_69; in cytosol; initial 0; levels 0-1. Influenza virus genome segment 8 is transcribed into two separate mRNAs that code for two polypeptides, NS1 and NS2 [1],[2]. Once within the nucleus, the RNA dependent polymerase begins both transcription and replication trough mRNA and cRNA formation, respectively. For further information see [3]. Viral mRNA is capped and polyadenylated (contains methylated 5’ guanosine residue and polyadenylic acid at 3’ end, respectively).
- vRNA_NS_M1: symbol S_70; in cytosol; initial 0; levels 0-1. M1 appears to play a role in the binding of progeny vRNA with NP in the nucleus to form nucleocapsids. Both M1
- par_vRNP_NP_cyto: symbol S_71; in cytosol; initial 0; levels 0-1. After endocytosis, viral ribonucleoprotein (vRNP) for each gene segment is released into the cytoplasm [1]. This vRNP is from the parental (incoming) influenza A virus. The influenza A genome consists of eight distinct RNA gene segments [2]. The three largest gene segments code for a heterotrimeric polymerase complex of basic (PB1 and PB2) and acidic (PA) subunits. Fourth, fifth, and sixth gene segments code for HA, NP, and NA, respectively.
- PIP2: symbol S_72; in cytosol; initial 0; levels 0-1
- M2_cyto: symbol S_73; in cytosol; initial 0; levels 0-1. M2 mRNA is translated into M2 protein in the cytoplasm by host ribosomes.
- vRNA_HA_M1: symbol S_74; in cytosol; initial 0; levels 0-1. M1 appears to play a role in the binding of progeny vRNA with NP in the nucleus to form nucleocapsids. Both M1 and NP bind to ssRNA (vRNA) but at different stoichiometric values: 1NP:2
- PB1_cyto: symbol S_75; in cytosol; initial 0; levels 0-1. Newly synthesized hemagglutinin in the cellular cytoplasm.
- temp_vRNP_PB2_nuc: symbol S_76; in cytosol; initial 0; levels 0-1. Template vRNP is responsible for transcription/replication. Incoming (as well as newly synthesized) vRNPs can serve as the template vRNP. Transcription and replication of RNA take place in the nucleus [4] at fixed sites [3]. Both transcription and replication is driven by the heterotrimeric RNA-dependent RNA polymerase complex of proteins PA, PB1, and PB2 [5]. Absence of any subunit were completely negative for mRNA or cRNA accumulation indi
- Infected: symbol S_77; in cytosol; initial 0; levels 0-1. Node representing late phase of viral life cycle.
- vRNA_PA_M1: symbol S_78; in cytosol; initial 0; levels 0-1. M1 appears to play a role in the binding of progeny vRNA with NP in the nucleus to form nucleocapsids. Both M1
- pro_vRNP_PB2_M1_cyto: symbol S_79; in cytosol; initial 0; levels 0-1. Progeny vRNP are exported into the cytoplasm after being formed in the nucleus [1], [4]. This is mediated by NS2 and an NS2 cellular factor regulated by ERK [2].[3].
- pro_vRNP_NP_M1_cyto: symbol S_80; in cytosol; initial 0; levels 0-1. Progeny vRNP are exported into the cytoplasm after being formed in the nucleus [1], [4]. This is mediated by NS2 and an NS2 cellular factor regulated by ERK [2].[3].
- pro_vRNP_HA_M1_cyto: symbol S_81; in cytosol; initial 0; levels 0-1. Progeny vRNP are exported into the cytoplasm after being formed in the nucleus [1], [4]. This is mediated by NS2 and an NS2 cellular factor regulated by ERK [2].[3].
- cRNA_NA: symbol S_82; in cytosol; initial 0; levels 0-1. Once within the nucleus, the RNA dependent polymerase (temp_vRNP) begins both transcription and replication trough mRNA and cRNA formation, respectively. cRNA is quickly degraded by host proteases unless stabilized by the polymerase subunit and NP [1].
- pro_vRNP_M_M1_nuc: symbol S_83; in cytosol; initial 0; levels 0-1. Progeny vRNP is formed in the nucleus. The progeny vRNP consists of NP, PB1, PB2, PA, and vRNA. The vRNP then leaves the nucleus [1].
- NS2_CellularFactor: symbol S_84; in cytosol; initial 0; levels 0-1. A cellular factor for NS2 (NEP; also known as Nuclear Export Protein) is involved in the nuclear export of vRNPs regulated by ERK [1].
- pro_vRNP_PB2_M1_nuc: symbol S_85; in cytosol; initial 0; levels 0-1. Progeny vRNP is formed in the nucleus. The progeny vRNP consists of NP, PB1, PB2, PA, and vRNA. The vRNP then leaves the nucleus [1].
- M1_M1: symbol S_86; in cytosol; initial 0; levels 0-1. M1 appears to play a role in the binding of progeny vRNA with NP in the nucleus to form nucleocapsids. Both M1 and NP bind to ssRNA (vRNA) but at different stoichiometric values: 1NP:20 nucleotides versus 1M1:200 nucleotides; M1:vRNA complexes are more stable. M
- cRNA_PA: symbol S_87; in cytosol; initial 0; levels 0-1. Once within the nucleus, the RNA dependent polymerase (temp_vRNP) begins both transcription and replication trough mRNA and cRNA formation, respectively. cRNA is quickly degraded by host proteases unless stabilized by the polymerase subunit and NP [1].
- temp_vRNP_M_nuc: symbol S_88; in cytosol; initial 0; levels 0-1. Template vRNP is responsible for transcription/replication. Incoming (as well as newly synthesized) vRNPs can serve as the template vRNP. Transcription and replication of RNA take place in the nucleus [4] at fixed sites [3]. Both transcription and replication is driven by the heterotrimeric RNA-dependent RNA polymerase complex of proteins PA, PB1, and PB2 [5]. Absence of any subunit were completely negative for mRNA or cRNA accumulation indi
- IVA_SialicAcid_CCV: symbol S_89; in cytosol; initial 0; levels 0-1.
- mRNA_M2_nuc: symbol S_90; in cytosol; initial 0; levels 0-1. Once within the nucleus, the RNA dependent polymerase begins both transcription and replication trough mRNA and cRNA formation, respectively. For further information see [1]. Viral mRNA is capped and polyadenylated (contains methylated 5’ guanosine residue and polyadenylic acid at 3’ end, respectively).
- mRNA_PB2_nuc: symbol S_91; in cytosol; initial 0; levels 0-1. Once within the nucleus, the RNA dependent polymerase begins both transcription and replication trough mRNA and cRNA formation, respectively. For further information see [1]. Viral mRNA is capped and polyadenylated (contains methylated 5’ guanosine residue and polyadenylic acid at 3’ end, respectively).
- pro_vRNP_PA_M1_cyto: symbol S_92; in cytosol; initial 0; levels 0-1. Progeny vRNP are exported into the cytoplasm after being formed in the nucleus [1], [4]. This is mediated by NS2 and an NS2 cellular factor regulated by ERK [2].[3].
- temp_vRNP_NA_nuc: symbol S_93; in cytosol; initial 0; levels 0-1. Template vRNP is responsible for transcription/replication. Incoming (as well as newly synthesized) vRNPs can serve as the template vRNP. Transcription and replication of RNA take place in the nucleus [4] at fixed sites [3]. Both transcription and replication is driven by the heterotrimeric RNA-dependent RNA polymerase complex of proteins PA, PB1, and PB2 [5]. Absence of any subunit were completely negative for mRNA or cRNA accumulation indi
- cRNP_HA: symbol S_94; in cytosol; initial 0; levels 0-1. cRNP is the ribonucleoprotein encapsulating the complementary viral RNA. The ribonucleoprotein consists of the heterotrimeric polymerase subunit consisting of PB1, PB2, and PA. Stabilization of replication is stabilized by an intermediate cRNP [1]. The negative sense vRNA is copied to positive sense cRNA that serves as a template for progeny vRNA. Unbound NP are required during cRN
- temp_vRNP_PB1_nuc: symbol S_95; in cytosol; initial 0; levels 0-1. Template vRNP is responsible for transcription/replication. Incoming (as well as newly synthesized) vRNPs can serve as the template vRNP. Transcription and replication of RNA take place in the nucleus [4] at fixed sites [3]. Both transcription and replication is driven by the heterotrimeric RNA-dependent RNA polymerase complex of proteins PA, PB1, and PB2 [5]. Absence of any subunit were completely negative for mRNA or cRNA accumulation indicating a requirement of all three subunits for
- NS2_cyto: symbol S_96; in cytosol; initial 0; levels 0-1. mRNA is translated in the cytoplasm by host ribosomes.
- PB1_PA_cyto: symbol S_97; in cytosol; initial 0; levels 0-1. PB1 and PA form a dimer in the cytoplasm and is imported into the nucleus separately from PB2. Once in the nucleus the PB1/PA dimer associated with PB2 to form the trimeric polymerase
- par_vRNP_NA_cyto: symbol S_98; in cytosol; initial 0; levels 0-1. After endocytosis, viral ribonucleoprotein (vRNP) for each gene segment is released into the cytoplasm [1]. This vRNP is from the parental (incoming) influenza A virus. The influenza A genome consists of eight distinct RNA gene segments [2]. The three largest gene segments code for a heterotrimeric polymerase complex of basic (PB1 and PB2) and acidic (PA) subunits. Fourth, fifth, and sixth gene segments code for HA, NP, and NA, respectively. The s
- Progeny_Virion: symbol S_99; in cytosol; initial 0; levels 0-1. Of the 11 proteins encoded by influenza’s 8 gene segments, 8 are assembled into progeny virions (Lamb & Krug, 2001). The viral envelope
- HA_LipidRafts: symbol S_100; in cytosol; initial 0; levels 0-1. Influenza utilizes lipid raft domains for both assembly and budding. Raft-associated proteins such as HA form a viral ‘budozone’ (Schmitt & Lamb, 2005).
- NA_cyto: symbol S_101; in cytosol; initial 0; levels 0-1. Newly synthesized hemagglutinin in the cellular cytoplasm.
- cRNP_NA: symbol S_103; in cytosol; initial 0; levels 0-1. cRNP is the ribonucleoprotein encapsulating the complementary viral RNA. The ribonucleoprotein consists of the heterotrimeric polymerase subunit consisting of PB1, PB2, and PA. Stabilization of replication is stabilized by an intermediate cRNP [1]. The negative sense vRNA is copied to positive sense c
- mRNA_HA_nuc: symbol S_104; in cytosol; initial 0; levels 0-1. Once within the nucleus, the RNA dependent polymerase begins both transcription and replication trough mRNA and cRNA formation, respectively. For further information see [1]. Viral mRNA is capped and polyadenylated (contains methylated 5’ guanosine residue and polyadenylic acid at 3’ end, respectively).
- temp_vRNP_NS_nuc: symbol S_107; in cytosol; initial 0; levels 0-1. Template vRNP is responsible for transcription/replication. Incoming (as well as newly synthesized) vRNPs can serve as the template vRNP. Transcription and replication of RNA take place in the nucleus [4] at fixed sites [3]. Both transcription and replication is driven by the heterotrimeric RNA-dependent RNA polymerase complex of proteins PA, PB1, and PB2 [5]. Absence of any subunit were completely negative for mRNA or cRNA accumulation indicating a requirement of all three subunits for
- cRNP_PB2: symbol S_108; in cytosol; initial 0; levels 0-1. cRNP is the ribonucleoprotein encapsulating the complementary viral RNA. The ribonucleoprotein consists of the heterotrimeric polymerase subunit consisting of PB1, PB2, and PA. Stabilization of replication is stabilized by an intermediate cRNP [1]. The negative sense vRNA is copied to positive sense cRNA that serves as a tem
- mRNA_M1_nuc: symbol S_109; in cytosol; initial 0; levels 0-1. Once within the nucleus, the RNA dependent polymerase begins both transcription and replication trough mRNA and cRNA formation, respectively. For further information see [1]. Viral mRNA is capped and polyadenylated (contains methylated 5’ guanosine residue and polyadenylic acid at 3’ end, respectively).